Organism: Homo sapiens

Receptors in cell-cell communication lists:
- DSC3 (Desmocollin-3): listed by CellChatDB (via LIANA), CellPhoneDB v5, ConnectomeDB2025, LIANA consensus, NicheNet v2, connectomeDB2020; Adhesion by Desmosome; adhesion-adhesion; plasma membrane ligand; PMID 27298358
- DSC1 (Desmocollin-1): listed by CellPhoneDB v5, ConnectomeDB2025, NicheNet v1; most lists have ligand and receptor the other way round; Adhesion by Desmosome; adhesion-adhesion; predicted; PMID 27298358
- DSC2 (Desmocollin-2): listed by CellPhoneDB v5, ConnectomeDB2025, NicheNet v1; most lists have ligand and receptor the other way round; Adhesion by Desmosome; adhesion-adhesion; predicted; PMID 27298358
- FLT4 (Vascular endothelial growth factor receptor 3): listed by Cellinker (via LIANA), NicheNet v2
- CFTR (Cystic fibrosis transmembrane conductance regulator): listed by NicheNet v1; predicted
- ESR1 (Estrogen receptor): listed by NicheNet v1; predicted
- GRIN1 (Glutamate receptor ionotropic, NMDA 1): listed by NicheNet v1; predicted
- GRIN2B (Glutamate receptor ionotropic, NMDA 2B): listed by NicheNet v1; predicted
- NTRK1 (High affinity nerve growth factor receptor): listed by NicheNet v1; predicted

Ligand: DSG1
Protein name: Desmoglein-1